Genome-Wide Pathway Analysis Reveals Different Signaling Pathways between Secreted Lactoferrin and Intracellular Delta-Lactoferrin
Genome-Wide Pathway Analysis Reveals Different Signaling Pathways between Secreted Lactoferrin and Intracellular Delta-Lactoferrin. Byungtak Kim, et al. PLoS One. 2013;8(1):e55338. PMC3559342, F4

Highest confidence network of genes displaying altered expression levels in response to intracellular ΔLF in HEK293 cells. According to IPA, the network is relevant to ‘RNA Post-Transcriptional Modification, Embryonic Development, Tissue Development’.

Candidate Homo sapiens genes, from OCR of the figure and alias matching: ZNF426, CSTF2, EFEMP2, MAST1, BARD1, NBPF11, GCDH, PHB2, FGD2, HNRNPR, CTDP1, SMN2, SMN1, HLA-DQA1, RNPS1, SULT2B1, FIP1L1, DHX38, NRBP1, HSPB3, KLHL20, SIGMAR1, FOXE3, CLN3, SPIN1, ARRB1, KLK10, HEMGN, AP3D1, MBD3, DDX27
